microRNA: hsa-miR-6876-5p
Species: Mus musculus
Database: miRTarBase
Content: experimentally tested microRNA to target interactions; genes are those of the organism named

Weak evidence from HITS-CLIP聽, PMID 24038734 (1):
- Tnfrsf10b (tumor necrosis factor receptor superfamily, member 10b)
